An enzyme class
Reactions measured:
- 2-Methylcitrate <-> H2O + (Z)-But-2-ene-1,2,3-tricarboxylate

EC 4.2.1.79, 2-methylcitrate dehydratase (SABIO-RK enzyme)
Other names: (2S,3S)-2-hydroxybutane-1,2,3-tricarboxylate hydro-lyase [(Z)-but-2-ene-1,2,3-tricarboxylate-forming]; 2-methylcitrate hydro-lyase; PrpD; 2-hydroxybutane-1,2,3-tricarboxylate hydro-lyase
Class: Lyases > Carbon-oxygen lyases > Hydro-lyases